Protein glycosylation in Alouatta belzebul (Red-handed howler monkey)

Class: Protein modification

Member: Galactoside alpha-(1,2)-fucosyltransferase 1, gene FUT1, UniProt Q866E1, EC 2.4.1.69, 2.4.1.344
  a beta-D-galactosyl-(1->4)-N-acetyl-beta-D-glucosaminyl derivative + GDP-beta-L-fucose = an alpha-L-Fuc-(1->2)-beta-D-Gal-(1->4)-beta-D-GlcNAc derivative + GDP + H(+) [RHEA:50668]
  a ganglioside GA1 + GDP-beta-L-fucose => a ganglioside Fuc-GA1 + GDP + H(+) [RHEA:48320]
  a beta-D-Gal-(1->3)-beta-D-GlcNAc-(1->3)-beta-D-Gal-(1->4)-beta-D-Glc-(1<->1')-Cer(d18:1(4E)) + GDP-beta-L-fucose => alpha-L-fucosyl-(1->2)- beta-D-galactosyl-(1->3)-N-acetyl-beta-D-glucosaminyl-(1->3)-beta-D-galactosyl-(1->4)-beta-D-glucosyl-(1<->1')-N-acylsphing-4-enine + GDP + H(+) [RHEA:32175]
  a neolactoside nLc4Cer(d18:1(4E)) + GDP-beta-L-fucose => a neolactoside IV(2)-alpha-Fuc-nLc4Cer(d18:1(4E)) + GDP + H(+) [RHEA:48304]
  a ganglioside GM1 + GDP-beta-L-fucose => a ganglioside Fuc-GM1 + GDP + H(+) [RHEA:48292]
  beta-D-galactosyl-(1->3)-N-acetyl-D-galactosamine + GDP-beta-L-fucose => alpha-L-fucosyl-(1->2)-beta-D-galactosyl-(1->3)-N-acetyl-D-galactosamine + GDP + H(+) [RHEA:62964]
  Location: Golgi apparatus, Golgi stack membrane; Single-pass type II membrane protein
  Evidence for the pathway: by similarity
